Relations of Homo sapiens SLC9C2 in Comparative Toxicogenomics Database, through Pathway Commons
This database curates links between chemicals and genes. Its gene-to-gene pairs are inferred by rule, often only because both genes are linked to the same chemical, so the cited papers may not show a direct effect.

SLC9C2 is affected by CGP 52608 [PMID 28238834]; benzo[a]pyrene [PMID 27901495]; dioxygen [PMID 26516004].
SLC9C2 is in a complex with RORA.